Organism: Homo sapiens

Regulation collected from pathway and interaction resources:
1. RIPK2 (Receptor-interacting serine/threonine-protein kinase 2) acts on [this gene product] [DeathDomain, HPRD, InnateDB, PhosphoPoint; PMID 11432859, 11536016]
2. Binding partners, no direction known: [this gene product] [HPRD, InnateDB; PMID 11432859, 11536016]; CARD17P [DeathDomain, HPRD; PMID 15383541]; CARD8 [DeathDomain, HPRD, InnateDB, SPIKE; PMID 11821383]

Intercellular roles and location: intracellular

Target: CARD16
Identifier: Q5EG05
Protein name: Caspase recruitment domain-containing protein 16